MNXR187670: reaction in the MetaNetX namespace

Reaction: glutathione disulfide + hydroquinone + chloride = 2 glutathione
Not balanced or not checked.

The same reaction in each source database:
- ModelSEED rxn47850: H+ + Cl- + Oxidized glutathione + Quinol = 2 GSH
